Complex: High-throughput cluster 272
Organism: Saccharomyces cerevisiae S288C
Source: YHTP2008, clusters from affinity purification and mass spectrometry

Subunits:
PRO2
PTC6